Pathway figure: Activation of the JAK/STAT pathway in Behcet’s Disease
Paper: Activation of the JAK/STAT pathway in Behcet’s Disease. Aysin Tulunay, et al. Genes Immun. ;16(2):170-175. PMC4443896
Candidate Homo sapiens genes, from OCR of the figure and alias matching: GAST, GRB2, AKT1, IFNA10, AKT2, STAT1, STAT5A, IL6, STAT5B, IFNA1, BCL2L1, CEBPB, STAT2, RELA, NFKB1, NFKB2, STAT6, AKT3, REL, RELB, PIK3CG, CISH, MAPK1, GNAQ, PTPN1, NRAS, HRAS, KRAS, SHC3, SHC2, PIK3R6, PIK3R5, JUN, SOS1, IFNA8, IFNA13, IFNA14, IFNA16, IFNA17, IFNA21, STAT3, STAT4, IFNA2, IFNA4, IFNA5, RAF1, MAPK3, MTOR, MAP2K2, MAP2K1, PIK3R3, IFNW1, SHC4, SHC1, IFNB1, IFNA7, PIK3CA, PIK3CB, IFNA6, PTPN6, PIK3R4, PIK3CD, JAK2, JAK1, IFNK, PTPN11, SOS2, TYK2, JAK3

Caption: Canonical pathways activated in CD14+ monocytes in Behcet’s disease. Fig1A: JAK/STAT signaling pathway, Fig. 1B: Interferon signaling pathway, Fig. 1C: Interleukin-6 signaling pathway. Red color indicates genes that are upregulated in patients compared to controls.
